Type: protein
Organism: Homo sapiens

Targets:
- [this protein] up-regulates Apoptosis (phenotype) (indirect). PMID 15001576
- [this protein] up-regulates Cell_death (phenotype) (indirect). PMID 15001576
- [this protein] up-regulates MAP3K3 by binding. PMID 15001576

Regulator: TRAF7
Identifier: Q6Q0C0
Protein name: E3 ubiquitin-protein ligase TRAF7